Peptidoglycan biosynthesis in Anaplasma marginale (strain Florida)

Class: Cell wall biogenesis

Member: D-alanine--D-alanine ligase, gene ddl (AMF_151), UniProt B9KHS3, EC 6.3.2.4
  2 D-alanine + ATP = D-alanyl-D-alanine + ADP + phosphate + H(+) [RHEA:11224]
  Cofactors: Mg(2+), Mn(2+)
  Location: Cytoplasm
  Evidence for the pathway: by sequence model
Member: Phospho-N-acetylmuramoyl-pentapeptide-transferase, gene mraY (AMF_908), UniProt B9KH29, EC 2.7.8.13
  UDP-N-acetyl-alpha-D-muramoyl-L-alanyl-gamma-D-glutamyl-meso-2,6-diaminopimeloyl-D-alanyl-D-alanine + di-trans,octa-cis-undecaprenyl phosphate = di-trans,octa-cis-undecaprenyl diphospho-N-acetyl-alpha-D-muramoyl-L-alanyl-D-glutamyl-meso-2,6-diaminopimeloyl-D-alanyl-D-alanine + UMP [RHEA:28386]
  Cofactors: Mg(2+)
  Location: Cell inner membrane; Multi-pass membrane protein
  Function: Catalyzes the initial step of the lipid cycle reactions in the biosynthesis of the cell wall peptidoglycan: transfers peptidoglycan precursor phospho-MurNAc-pentapeptide from UDP-MurNAc-pentapeptide onto the lipid carrier undecaprenyl phosphate, yielding undecaprenyl-pyrophosphoryl-MurNAc-pentapeptide, known as lipid I.
  Evidence for the pathway: by sequence model
Member: UDP-N-acetylglucosamine 1-carboxyvinyltransferase, gene murA (AMF_106), UniProt B9KHN2, EC 2.5.1.7
  phosphoenolpyruvate + UDP-N-acetyl-alpha-D-glucosamine = UDP-N-acetyl-3-O-(1-carboxyvinyl)-alpha-D-glucosamine + phosphate [RHEA:18681]
  Location: Cytoplasm
  Evidence for the pathway: by sequence model
Member: UDP-N-acetylenolpyruvoylglucosamine reductase, gene murB (AMF_524), UniProt B9KIR5, EC 1.3.1.98
  UDP-N-acetyl-alpha-D-muramate + NADP(+) = UDP-N-acetyl-3-O-(1-carboxyvinyl)-alpha-D-glucosamine + NADPH + H(+) [RHEA:12248]
  Cofactors: FAD
  Location: Cytoplasm
  Evidence for the pathway: by sequence model
